YNL134C (SGD:S000005078)
GO-CAM causal activity model. Organism: Saccharomyces cerevisiae S288C.

Annotated activities:
- YNL134C has aldehyde dehydrogenase (NAD+) activity [direct assay: PMID 25656244]
- YNL134C acts in response to furfural [mutant phenotype: PMID 25656244]
Other statements:
- YNL134C (located in cytoplasm) [high throughput direct assay: PMID 14562095]
- YNL134C (located in nucleus) [high throughput direct assay: PMID 14562095]